Ortholog: solute carrier family 39 (zinc transporter), member 4
KEGG ortholog K14710
Symbol: SLC39A4, ZIP4

Pathways:
- Mineral absorption (map04978)
- Alzheimer disease (map05010)
- Parkinson disease (map05012)

Diseases:
- Acrodermatitis enteropathica (H00212)

Functional classification:
- KEGG Orthology (KO) > Brite Hierarchies > Protein families: signaling and cellular processes > Transporters
- Transporters > Solute carrier family (SLC) > SLC39: Metal ion transporter

Genes in model organisms:
- Homo sapiens (human): SLC39A4
- Mus musculus (house mouse): Slc39a4
- Rattus norvegicus (rat): Slc39a4
- Danio rerio (zebrafish): slc39a4

Cross-references:
- GO: 0005385
- TC: 2.A.5.4.1

References:
- Kury S et al. Identification of SLC39A4, a gene involved in acrodermatitis enteropathica. Nat Genet 31:239-40 (2002) doi:10.1038/ng913
